Pias4: innate immunity interactions
Curated in InnateDB. Organism: Mus musculus.

- Pias4 interacts with Lef1 (physical association). anti tag coimmunoprecipitation, epithelial cell, embryonic kidney cell line, PMID 11731474
- Pias4 physically interacts with Lef1 (physical interaction). pull down, PMID 11731474; two hybrid, PMID 20211142; unspecified method, PMID 11731474